Pathway: glutathione metabolism
Organism: Arabidopsis thaliana (Mouse-ear cress)

Class: Sulfur metabolism

Member: Glutathione hydrolase 1, gene GGT1 (At4g39640), UniProt Q8VYW6, EC 3.4.19.13, 2.3.2.2
  an N-terminal (5-L-glutamyl)-[peptide] + an alpha-amino acid = 5-L-glutamyl amino acid + an N-terminal L-alpha-aminoacyl-[peptide] [RHEA:23904]
  glutathione + H2O = L-cysteinylglycine + L-glutamate [RHEA:28807]
  an S-substituted glutathione + H2O = an S-substituted L-cysteinylglycine + L-glutamate [RHEA:59468]
  Location: Secreted, extracellular space, apoplast
Member: Glutathione hydrolase 2, gene GGT2 (At4g39650), UniProt Q680I5, EC 3.4.19.13, 2.3.2.2
  an N-terminal (5-L-glutamyl)-[peptide] + an alpha-amino acid = 5-L-glutamyl amino acid + an N-terminal L-alpha-aminoacyl-[peptide] [RHEA:23904]
  glutathione + H2O = L-cysteinylglycine + L-glutamate [RHEA:28807]
  an S-substituted glutathione + H2O = an S-substituted L-cysteinylglycine + L-glutamate [RHEA:59468]
  Location: Secreted, extracellular space, apoplast
Member: Glutathione hydrolase 3, gene GGT3 (At4g29210), UniProt Q9M0G0, EC 3.4.19.13, 2.3.2.2
  an N-terminal (5-L-glutamyl)-[peptide] + an alpha-amino acid = 5-L-glutamyl amino acid + an N-terminal L-alpha-aminoacyl-[peptide] [RHEA:23904]
  glutathione + H2O = L-cysteinylglycine + L-glutamate [RHEA:28807]
  an S-substituted glutathione + H2O = an S-substituted L-cysteinylglycine + L-glutamate [RHEA:59468]
  Location: Vacuole membrane; Single-pass membrane protein
